conserved hypothetical protein (PA0775); also called yecO

Organism: Pseudomonas aeruginosa PAO1
Location: Cytoplasmic
General function: tRNA wobble uridine modification, metabolic process
Specific function: tRNA (uracil) methyltransferase activity, methyltransferase activity